thioredoxin reductase (NADPH)
KEGG ortholog K22182
Symbol: TXNRD
EC: 1.8.1.9

## Reactions catalysed
  Hydrogen selenide + 3 NADP+ + 3 H2O <=> Selenite + 3 NADPH + 5 H+ (R03596)
  2 NADPH + 2 H+ + Methylselenic acid <=> 2 NADP+ + 2 H2O + Methaneselenol (R09372)

## Pathways
  Selenocompound metabolism (map00450)
  Pathways in cancer (map05200)
  Hepatocellular carcinoma (map05225)

## Diseases
  Familial glucocorticoid deficiency (H00256)

## Functional classification
  Enzymes > 1. Oxidoreductases > 1.8  Acting on a sulfur group of donors > 1.8.1  With NAD+ or NADP+ as acceptor > 1.8.1.9  thioredoxin-disulfide reductase (NADPH)

## Genes in model organisms
  Homo sapiens (human): TXNRD2, TXNRD3, TXNRD1
  Mus musculus (house mouse): Txnrd3, Txnrd2, Txnrd1
  Drosophila melanogaster (fruit fly): Trxr2, Trxr1
  Caenorhabditis elegans (nematode): trxr-1, trxr-2
  Rattus norvegicus (rat): Txnrd3, Txnrd2, Txnrd1
  Danio rerio (zebrafish): txnrd3, txnrd2.2

## Cross-references
  COG: COG1249
  GO: 0004791

## References
  Gasdaska PY et al. Cloning and sequencing of a human thioredoxin reductase. FEBS Lett 373:5-9 (1995) PMID:7589432
